Pathway: urea cycle
Organism: Mus musculus (Mouse)

Class: Nitrogen metabolism

Sub-pathway: L-citrulline from L-ornithine and carbamoyl phosphate
Step 1 of 1: Ornithine transcarbamylase, mitochondrial, gene Otc, UniProt P11725, EC 2.1.3.3
  L-citrulline + phosphate + H(+) => carbamoyl phosphate + L-ornithine [RHEA:19513]
  Regulation: Negatively regulated by lysine acetylation.
  Location: Mitochondrion matrix
  Evidence for the pathway: by similarity

Sub-pathway: (N(omega)-L-arginino)succinate from L-aspartate and L-citrulline
Step 1 of 1: Argininosuccinate synthase, gene Ass1, UniProt P16460, EC 6.3.4.5
  L-citrulline + L-aspartate + ATP = 2-(N(omega)-L-arginino)succinate + AMP + diphosphate + H(+) [RHEA:10932]
  Location: Cytoplasm, cytosol
  Function: One of the enzymes of the urea cycle, the metabolic pathway transforming neurotoxic amonia produced by protein catabolism into inocuous urea in the liver of ureotelic animals. Catalyzes the formation of arginosuccinate from aspartate, citrulline and ATP and together with ASL it is responsible for the biosynthesis of arginine in most body tissues.
  Evidence for the pathway: by similarity

Sub-pathway: L-arginine and fumarate from (N(omega)-L-arginino)succinate
Step 1 of 1: Argininosuccinate lyase, gene Asl, UniProt Q91YI0, EC 4.3.2.1
  2-(N(omega)-L-arginino)succinate <=> fumarate + L-arginine [RHEA:24020]
  Regulation: Enzyme activity is regulated by acetylation.
  Evidence for the pathway: by similarity

Sub-pathway: L-ornithine and urea from L-arginine
Step 1 of 1: Guanidino acid hydrolase, mitochondrial, gene Agmat, UniProt A2AS89, EC 3.5.3.-, 3.5.3.1, 3.5.3.7, 3.5.3.17
  3-guanidinopropanoate + H2O => urea + beta-alanine [RHEA:16029]
  4-guanidinobutanoate + H2O => urea + 4-aminobutanoate [RHEA:19501]
  taurocyamine + H2O => urea + taurine [RHEA:75931]
  L-arginine + H2O => urea + L-ornithine [RHEA:20569]
  Cofactors: Mn(2+)
  Location: Mitochondrion
  Evidence for the pathway: by similarity
Step 1 of 1: Arginase-1, gene Arg1, UniProt Q61176, EC 3.5.3.1
  L-arginine + H2O = urea + L-ornithine [RHEA:20569]
  Cofactors: Mn(2+)
  Location: Cytoplasm, cytosol. Cytoplasmic granule
  Evidence for the pathway: by similarity
Step 1 of 1: Arginase-2, mitochondrial, gene Arg2, UniProt O08691, EC 3.5.3.1
  L-arginine + H2O = urea + L-ornithine [RHEA:20569]
  Cofactors: Mn(2+)
  Location: Mitochondrion
  Evidence for the pathway: by similarity
